14-3-3 proteins in the TNFR signaling pathway
Versatility of 14-3-3 proteins and their roles in bone and joint-related diseases. Renpeng Zhou, et al. Bone Res. 2024;12(NA). PMC11480210, F3

The role of 14-3-3 proteins in the TNFR signaling pathway. Interacting with key signaling mediators downstream of TNFR activation, 14-3-3 proteins regulate apoptosis, inflammation, cell survival, and proliferation at various junctures. Upon TNF-α stimulation, both TNFR1 and TNFR2 trigger a multitude of intracellular signaling cascades. Notably, 14-3-3 directly associates with the TNFR2 receptor complex, potentially modulating the effects of progranulin (PGRN) and Atsttrin, which directly bind to TNFR2 and influence its signaling outcomes. This interaction may have implications for the regulation of downstream signaling events such as the activation of the PI3K/Akt pathway, ERK, and NF-κB transcriptional activity, all of which are critical for cell survival, proliferation, and immune responses. Furthermore, the binding of 14-3-3 to phosphorylated MEKK3 and p65 within the TNFR2 signaling branch suggests a role in fine-tuning the balance between pro-survival and pro-inflammatory signals. Figure created with BioRender.com

Text mining of the figure suggests these Homo sapiens genes: PPM1B, BAX, TNF, TRAF2, TRADD, TRAF1, MTOR, ELK1
